Pathway: tRNA-queuosine biosynthesis
Organism: Shouchella clausii (strain KSM-K16) (Alkalihalobacillus clausii)

Class: tRNA modification

Member: S-adenosylmethionine:tRNA ribosyltransferase-isomerase, gene queA (ABC1557), UniProt Q5WHR3, EC 2.4.99.17
  7-aminomethyl-7-carbaguanosine(34) in tRNA + S-adenosyl-L-methionine = epoxyqueuosine(34) in tRNA + adenine + L-methionine + 2 H(+) [RHEA:32155]
  Location: Cytoplasm
  Function: Transfers and isomerizes the ribose moiety from AdoMet to the 7-aminomethyl group of 7-deazaguanine (preQ1-tRNA) to give epoxyqueuosine (oQ-tRNA).
  Evidence for the pathway: by sequence model
Member: NADPH-dependent 7-cyano-7-deazaguanine reductase, gene queF (ABC2126), UniProt Q5WG44, EC 1.7.1.13
  7-aminomethyl-7-carbaguanine + 2 NADP(+) = 7-cyano-7-carbaguanine + 2 NADPH + 3 H(+) [RHEA:13409]
  Location: Cytoplasm
  Evidence for the pathway: by sequence model
Member: Queuine tRNA-ribosyltransferase, gene tgt (ABC1558), UniProt Q5WHR2, EC 2.4.2.29
  7-aminomethyl-7-carbaguanine + guanosine(34) in tRNA = 7-aminomethyl-7-carbaguanosine(34) in tRNA + guanine [RHEA:24104]
  Cofactors: Zn(2+)
  Evidence for the pathway: by sequence model
